# MAP2K5 (mitogen-activated protein kinase kinase 5)

Organism: Homo sapiens
Source: PhosphoSitePlus kinase-substrate dataset
Notation: residue and position, then seven residues on each side, with modifiable residues in lower case

Substrates (1):
- MAPK7 (mitogen-activated protein kinase 7): Y221 HQyFMtEyVAtRWYR in Pkinase (in vivo and in vitro); T219 AEHQyFMtEyVAtRW in Pkinase (in vivo and in vitro)
